Reaction: CTP + thioredoxin dithiol = dCTP + trdox + H2O
Not balanced or not checked.
Compounds:
- CTP (MNXM1103718; chebi:37563), C9H12N3O14P3, charge -4, SMILES NC1=NC(=O)N([C@@H]2O[C@H](COP(=O)([O-])OP(=O)([O-])OP(=O)([O-])[O-])[C@@H](O)[C@H]2O)C=C1
- thioredoxin dithiol (MNXM155; chebi:15967)
- dCTP (MNXM360; chebi:61481), C9H12N3O13P3, charge -4, SMILES NC1=NC(=O)N([C@H]2C[C@H](O)[C@@H](COP(=O)([O-])OP(=O)([O-])OP(=O)([O-])[O-])O2)C=C1
- trdox (MNXM729079; seedM:cpd11420), C10H13N4O4S2*4, charge 1, SMILES [*][NH2+][C@H]1CSSC[C@@H](C([*])=O)NC(=O)[C@H]([*])NC(=O)[C@H]([*])NC1=O
- H2O (WATER; mnx:WATER), H2O, charge 0, SMILES [H]O[H]

The same reaction in each source database:
- ModelSEED: CTP + thioredoxin-dithiol = H2O + dCTP + trdox

Names: Ribonucleoside-triphosphate reductase; U37

Source identifiers: ModelSEED rxn13137
MetaNetX MNXR137378
